Advances in cGAS-STING Signaling Pathway and Diseases
Advances in cGAS-STING Signaling Pathway and Diseases. Yuting Yang, et al. Front Cell Dev Biol. 2022;10:800393. PMC8851069, F5

The diverse effects of cGAS doses on liver under different stimulations. The activation of cGAS-STING-IFN1 pathway induced by X rays/γ rays promotes development of RILD. Under the circumstance of ischemia-reperfusion, activated cGAS plays protective roles via regulating autophage in a STING-independent manner.
